Target: MYBL1
Organism: Homo sapiens
Identifier: P10243
Protein name: Myb-related protein A

Regulation collected from pathway and interaction resources:
- CREBBP (Histone lysine acetyltransferase CREBBP) activates MYBL1 [BioGRID, DIP, HPRD, SIGNOR; PMID 9210395]
- NCL (Nucleolin) inhibits MYBL1 [HPRD, Lit-BM-17, SIGNOR; PMID 10660576]
- Signalling regulators without a cited paper, each acts on MYBL1: CSNK2A1 [PhosphoSite, iPTMnet]
- FOXP3 (Forkhead box protein P3) regulates transcription of MYBL1 [HTRIdb; PMID 20554955]
- SP1 (Transcription factor Sp1) induces transcription of MYBL1 [ExTRI, RegNetwork, TRED, TRRUST, DoRothEA confidence A; PMID 10951586]
- Transcription factors without a cited paper, each regulates transcription of MYBL1: CEBPA [PAZAR, RegNetwork, TRED, DoRothEA confidence A]
- hsa-miR-373-3p targets the mRNA of MYBL1 [miRecords; PMID 15685193]
- Phosphorylation at Ser7 by CSNK2A1 [PhosphoSite]

Intercellular roles and location: intracellular, transmembrane